Transport systems of one family in the Transporter Classification Database (Putative transport proteins).

Uncharacterized protein of 314 aas and 8 TMSs in a 3 + 2 + 3 TMS arrangement.
  Example: UP of Candidatus Prometheoarchaeum syntrophicum
  Protein: WP_147664419 - WP_147664419.1 hypothetical protein - Candidatus Prometheoarchaeum syntrophicum - 8 TMS

Uncharacterized protein of 279 aas and 8 TMSs
  Example: UP of Methanobacteriaceae archaeon (subsurface metagenome)
  Protein: NYB51095.1 - hypothetical protein HVN35_00820 - Methanobacteriaceae archaeon - 8 TMS

Uncharacterized protein of 266 aas and 8 TMSs in a 1 + 3 + 1 + 3 TMS arrangement. This protein belongs to this family, but also shows appreciable sequence similarity to a member of the DMT superfamily (TC# 2.A.7.43.3; e-7 without filters, e-5 with filters) suggesting that this family may be a member of the DMT superfamily.
  Example: UP of Dethiobacter alkaliphilus
  Protein: WP_008514287.1 - hypothetical protein - Dethiobacter alkaliphilus - 8 TMS

Uncharacterized protein of 296 aas and 8 TMSs.
  Example: UP of Antarcticibacterium flavum
  Protein: WP_139066557.1 - hypothetical protein - Antarcticibacterium flavum - 8 TMS

Uncharacterized protein of 274 aas and 8 TMSs.
  Example: UP of Chloroflexi bacterium (bioreactor metagenome)
  Protein: KAA0262985.1 - Length: - Chloroflexia

Uncharacterized protein of 290 aas and 8 TMSs in a 1 + 3 + 1 + 3 TMS arrangement.
  Example: UP of Petroclostridium xylanilyticum
  Protein: WP_094545556.1 - Length: - Petroclostridium xylanilyticum

Together, these records describe The Uncharacterized Archaeal/Bacterial 8 TMS Protein-15 (UABP15) Family (TC 9.B.404).